Reaction: (2E)-geranyl diphosphate + H2O = diphosphate + Sabinene hydrate
Mass and charge balanced.
Compounds:
- (2E)-geranyl diphosphate (MNXM100; chebi:58057), C10H17O7P2, charge -3, SMILES CC(C)=CCC/C(C)=C/COP(=O)([O-])OP(=O)([O-])[O-]
- H2O (WATER; mnx:WATER), H2O, charge 0, SMILES [H]O[H]
- diphosphate (MNXM11; chebi:33019), HO7P2, charge -3, SMILES [H]OP(=O)([O-])OP(=O)([O-])[O-]
- Sabinene hydrate (MNXM4820; keggC:C02462), C10H18O, charge 0, SMILES CC(C)[C@]12CC[C@@](C)(O)[C@H]1C2

The same reaction in each source database:
- KEGG: Geranyl diphosphate + H2O <=> Sabinene hydrate + Diphosphate
- MetaCyc: geranyl diphosphate + H2O => sabinene hydrate + diphosphate
- Rhea: (2E)-geranyl diphosphate + H2O = sabinene hydrate + diphosphate
- ModelSEED: H2O + Geranyldiphosphate = PPi + H+ + Sabinene hydrate

Names: geranyl-diphosphate diphosphate-lyase (cyclizing, sabinene-hydrate-forming); Geranyl-diphosphate diphosphate-lyase (cyclizing, sabinene-hydrate-forming); Geranyl-diphosphate pyrophosphate-lyase (cyclizing,; R02006; sabinene hydrate cyclase; sabinene-hydrate synthase; sabinene-hydrate-forming)
EC numbers: 4.2.3.11 (sabinene-hydrate synthase)
Source identifiers: KEGG R02006, MetaCyc 4.2.3.11-RXN, Rhea 19565, ModelSEED rxn01468
MetaNetX MNXR107273
